A compound

Properties
* Formula: C18H24O
* Exact mass: 256.1827
* Mol weight: 256.3826

This compound is 3-Deoxyestradiol.
KEGG compound C14239
Also called: 3-Deoxy-17beta-estradiol

Cross-references
* CAS: 2529-64-8
* PubChem: 7847049
* ChEBI: 34331
* NIKKAJI: J604.134E
